Pathway: peptidoglycan biosynthesis
Organism: Frankia casuarinae (strain DSM 45818 / CECT 9043 / HFP020203 / CcI3)

Class: Cell wall biogenesis

Member: D-alanine--D-alanine ligase, gene ddl (Francci3_3609), UniProt Q2J6Y1, EC 6.3.2.4
  2 D-alanine + ATP = D-alanyl-D-alanine + ADP + phosphate + H(+) [RHEA:11224]
  Cofactors: Mg(2+), Mn(2+)
  Location: Cytoplasm
  Evidence for the pathway: by sequence model
Member: Phospho-N-acetylmuramoyl-pentapeptide-transferase, gene mraY (Francci3_1412), UniProt Q2JD53, EC 2.7.8.13
  UDP-N-acetyl-alpha-D-muramoyl-L-alanyl-gamma-D-glutamyl-meso-2,6-diaminopimeloyl-D-alanyl-D-alanine + di-trans,octa-cis-undecaprenyl phosphate = di-trans,octa-cis-undecaprenyl diphospho-N-acetyl-alpha-D-muramoyl-L-alanyl-D-glutamyl-meso-2,6-diaminopimeloyl-D-alanyl-D-alanine + UMP [RHEA:28386]
  Cofactors: Mg(2+)
  Location: Cell membrane; Multi-pass membrane protein
  Evidence for the pathway: by sequence model
Member: UDP-N-acetylmuramate--L-alanine ligase, gene murC (Francci3_1417), UniProt Q2JD48, EC 6.3.2.8
  UDP-N-acetyl-alpha-D-muramate + L-alanine + ATP = UDP-N-acetyl-alpha-D-muramoyl-L-alanine + ADP + phosphate + H(+) [RHEA:23372]
  Location: Cytoplasm
  Function: Cell wall formation.
  Evidence for the pathway: by sequence model
Member: UDP-N-acetylmuramoylalanine--D-glutamate ligase, gene murD (Francci3_1413), UniProt Q2JD52, EC 6.3.2.9
  UDP-N-acetyl-alpha-D-muramoyl-L-alanine + D-glutamate + ATP = UDP-N-acetyl-alpha-D-muramoyl-L-alanyl-D-glutamate + ADP + phosphate + H(+) [RHEA:16429]
  Location: Cytoplasm
  Function: Cell wall formation. Catalyzes the addition of glutamate to the nucleotide precursor UDP-N-acetylmuramoyl-L-alanine (UMA).
  Evidence for the pathway: by sequence model
Member: UDP-N-acetylglucosamine--N-acetylmuramyl-(pentapeptide) pyrophosphoryl-undecaprenol N-acetylglucosamine transferase, gene murG (Francci3_1415), UniProt Q2JD50, EC 2.4.1.227
  di-trans,octa-cis-undecaprenyl diphospho-N-acetyl-alpha-D-muramoyl-L-alanyl-D-glutamyl-meso-2,6-diaminopimeloyl-D-alanyl-D-alanine + UDP-N-acetyl-alpha-D-glucosamine = di-trans,octa-cis-undecaprenyl diphospho-[N-acetyl-alpha-D-glucosaminyl-(1->4)]-N-acetyl-alpha-D-muramoyl-L-alanyl-D-glutamyl-meso-2,6-diaminopimeloyl-D-alanyl-D-alanine + UDP + H(+) [RHEA:31227]
  Location: Cell membrane; Peripheral membrane protein; Cytoplasmic side
  Function: Cell wall formation. Catalyzes the transfer of a GlcNAc subunit on undecaprenyl-pyrophosphoryl-MurNAc-pentapeptide (lipid intermediate I) to form undecaprenyl-pyrophosphoryl-MurNAc-(pentapeptide)GlcNAc (lipid intermediate II).
  Evidence for the pathway: by sequence model
